Operon: ydhI->ydhH operon
Species: Bacillus subtilis 168
Database: SubtiWiki

Genes in order:
1. ydhI (BSU_05770): unknown
2. ydhH (BSU_05760): unknown
